MNXR184777: reaction in the MetaNetX namespace

Reaction: nootkatol + Reduced flavin + O2 = (+)-nootkatone + Flavin + 2 H2O
Not balanced or not checked.
Compounds:
- nootkatol (MNXM64893; chebi:81378), C15H24O, charge 0, SMILES C=C(C)[C@@H]1CCC2=C[C@@H](O)C[C@@H](C)[C@]2(C)C1
- Reduced flavin (MNXM728242; seedM:cpd21035), C12H11N4O2*, charge 0, SMILES [*]N1C2=CC(C)=C(C)C=C2NC2C(=O)NC(=O)N=C21
- O2 (MNXM735438; chebi:15379), O2, charge 0, SMILES O=O
- (+)-nootkatone (MNXM64894; chebi:81377), C15H22O, charge 0, SMILES C=C(C)[C@@H]1CCC2=CC(=O)C[C@@H](C)[C@]2(C)C1
- Flavin (MNXM729101; seedM:cpd11630), C12H9N4O2*, charge 0, SMILES [*]N1C2=CC(C)=C(C)C=C2N=C2C(=O)NC(=O)N=C21
- H2O (WATER; mnx:WATER), H2O, charge 0, SMILES [H]O[H]

The same reaction in each source database:
- ModelSEED rxn42743: O2 + Nootkatol + Reduced flavin = 2 H2O + H+ + Flavin + Nootkatone
